A biochemical reaction

## Equation
Carboxynorspermidine <=> Norspermidine + CO2

## Compounds
CO2 (C00011, CO2)
Norspermidine (C03375, C6H17N3)
Carboxynorspermidine (C18174, C7H17N3O2)

## Substrate-product pairs
Norspermidine / Carboxynorspermidine (RC00299)

## Pathways
Arginine and proline metabolism (map00330)
Metabolic pathways (map01100)

The reaction described above: carboxynorspermidine carboxy-lyase (norspermidine-forming)
KEGG reaction R09082

## Enzymes
carboxynorspermidine decarboxylase (EC 4.1.1.96)

## Orthologs
carboxynorspermidine decarboxylase (nspC, K13747)
